EC 4.3.3.7: 4-hydroxy-tetrahydrodipicolinate synthase (BRENDA) (part 4 of 6)
Reaction: pyruvate + L-aspartate-4-semialdehyde = (2S,4S)-4-hydroxy-2,3,4,5-tetrahydrodipicolinate + H2O

Evans, G.; Schuldt, L.; Griffin, M.D.; Devenish, S.R.; Grant Pearce, F.; Perugini, M.A.; Dobson, R.C.; Jameson, G.B.; Weiss, M.S.; Gerrard, J.A. A tetrameric structure is not essential for activity in dihydrodipicolinate synthase (DHDPS) from Mycobacterium tuberculosis (2011), Arch. Biochem. Biophys., 512, 154-159.
Organisms: Mycobacterium tuberculosis
Reaction and mechanism: pyruvate + L-aspartate-4-semialdehyde = (2S,4S)-4-hydroxy-2,3,4,5-tetrahydrodipicolinate + H2O (reaction mechanism including Schiff base formation, tautomerization, and cyclization, overview)
Natural substrates and products: L-aspartate 4-semialdehyde + pyruvate -> (S)-2,3-dihydropyridine-2,6-dicarboxylate + 2 H2O
KM: 0.17 mM for pyruvate (pH 8.0, 30°C, recombinant wild-type enzyme); 0.33 mM for pyruvate (pH 8.0, 30°C, recombinant mutant A204R); 0.43 mM for L-aspartate 4-semialdehyde (pH 8.0, 30°C, recombinant wild-type enzyme); 1.1 mM for L-aspartate 4-semialdehyde (pH 8.0, 30°C, recombinant mutant A204R)
kcat: 119 s-1 for pyruvate (pH 8.0, 30°C, recombinant mutant A204R); 119 s-1 for L-aspartate 4-semialdehyde (pH 8.0, 30°C, recombinant mutant A204R); 138 s-1 for pyruvate (pH 8.0, 30°C, recombinant wild-type enzyme); 138 s-1 for L-aspartate 4-semialdehyde (pH 8.0, 30°C, recombinant wild-type enzyme)
kcat/KM: 110 mM-1 s-1 for L-aspartate 4-semialdehyde (pH 8.0, 30°C, recombinant mutant A204R); 320 mM-1 s-1 for L-aspartate 4-semialdehyde (pH 8.0, 30°C, recombinant wild-type enzyme); 360 mM-1 s-1 for pyruvate (pH 8.0, 30°C, recombinant mutant A204R); 820 mM-1 s-1 for pyruvate (pH 8.0, 30°C, recombinant wild-type enzyme)
Function: the tetrameric structure is not essential for activity in DHDPS from Mycobacterium tuberculosis
Variants: A204R (site-directed mutagenesis, disruption of the native tetramer formation by targeting the dimer-dimer interface. The mutant enzyme is a dimeric protein with an identical fold and active-site structure to the tetrameric wild-type enzyme)
Subunits: dimer (2 * 62400, mutant A204R, crystal structure); tetramer (4 * 62400, crystal structure, the tetrameric structure is not essential for activity in DHDPS from Mycobacterium tuberculosis)
Molecular weight: 62400 Da (2 * 62400, mutant A204R, crystal structure); 62400 Da (4 * 62400, crystal structure, the tetrameric structure is not essential for activity in DHDPS from Mycobacterium tuberculosis)
pH optimum: 7.75-8.25
Temperature optimum: 30 °C (assay at)
Crystal structure: purified recombinant DHDPS mutant A204R, sitting drop vapour diffusion method at room temperature, 200 nl of 10 mg/ml protein in 20 mM Tris-HCl, 2 mM 2-mercaptoethanol, 250 mM NaCl, 5% v/v glycerol, 10 mM pyruvate, pH 8.0, is mixed with 230 nl reservoir solution containing 2.0 M ammonium sulphate, 100 mM sodium acetate, pH 5.5, X-ray diffraction structure determination and analysis at 2.0 A resolution
Names used: DHDPS

Pearce, F.G.; Dobson, R.C.; Jameson, G.B.; Perugini, M.A.; Gerrard, J.A. Characterization of monomeric dihydrodipicolinate synthase variant reveals the importance of substrate binding in optimizing oligomerization (2011), Biochim. Biophys. Acta, 1814, 1900-1909.
Organisms: Thermotoga maritima
Natural substrates and products: L-aspartate 4-semialdehyde + pyruvate -> (S)-2,3-dihydropyridine-2,6-dicarboxylate + 2 H2O
Substrates and products: the active site of the monomer is well conserved, with most active-site residues in the same conformation
KM: Michaelis-Menten kinetics for wild-type and mutant enzymes, overview; 0.05 mM for pyruvate (pH not specified in the publication, 30°C, recombinant mutant DELTAAsp237); 0.07 mM for pyruvate (pH not specified in the publication, 30°C, recombinant mutant DELTAAsp171); 0.08 mM for pyruvate (pH not specified in the publication, 30°C, recombinant mutant DELTAAsp171/Arg237); 0.08 mM for pyruvate (pH not specified in the publication, 30°C, recombinant wild-type enzyme); 0.1 mM for pyruvate (pH not specified in the publication, 45°C, recombinant mutant DELTAAsp237); 0.15 mM for L-aspartate 4-semialdehyde (pH not specified in the publication, 45°C, recombinant mutant DELTAAsp237); 0.15 mM for pyruvate (pH not specified in the publication, 45°C, recombinant wild-type enzyme); 0.16 mM for pyruvate (pH not specified in the publication, 45°C, recombinant mutant DELTAAsp171); 0.18 mM for L-aspartate 4-semialdehyde (pH not specified in the publication, 30°C, recombinant mutant DELTAAsp237); 0.18 mM for pyruvate (pH not specified in the publication, 45°C, recombinant mutant DELTAAsp171/Arg237); 0.23 mM for L-aspartate 4-semialdehyde (pH not specified in the publication, 30°C, recombinant mutant DELTAAsp171/Arg237); 0.23 mM for L-aspartate 4-semialdehyde (pH not specified in the publication, 30°C, recombinant wild-type enzyme); 0.32 mM for L-aspartate 4-semialdehyde (pH not specified in the publication, 45°C, recombinant mutant DELTAAsp171/Arg237); 0.36 mM for L-aspartate 4-semialdehyde (pH not specified in the publication, 45°C, recombinant wild-type enzyme); 0.42 mM for L-aspartate 4-semialdehyde (pH not specified in the publication, 30°C, recombinant mutant DELTAAsp171); 0.46 mM for L-aspartate 4-semialdehyde (pH not specified in the publication, 45°C, recombinant mutant DELTAAsp171); 1.1 mM for L-aspartate 4-semialdehyde (pH not specified in the publication, 45°C, recombinant mutant DELTAAsp168/Asp171); 1.2 mM for L-aspartate 4-semialdehyde (pH not specified in the publication, 30°C, recombinant mutant DELTAAsp168/Asp237); 1.3 mM for L-aspartate 4-semialdehyde (pH not specified in the publication, 30°C, recombinant mutant DELTAAsp168/Asp171); 1.5 mM for L-aspartate 4-semialdehyde (pH not specified in the publication, 30°C, recombinant mutant DELTAAsp168); 1.5 mM for pyruvate (pH not specified in the publication, 30°C, recombinant mutant DELTAAsp168/Asp171); 1.7 mM for pyruvate (pH not specified in the publication, 30°C, recombinant mutant DELTAAsp168); 1.7 mM for pyruvate (pH not specified in the publication, 30°C, recombinant mutant DELTAAsp168/Asp237); 1.7 mM for L-aspartate 4-semialdehyde (pH not specified in the publication, 45°C, recombinant mutant DELTAAsp168/Asp237); 2.1 mM for pyruvate (pH not specified in the publication, 45°C, recombinant mutant DELTAAsp168); 2.2 mM for L-aspartate 4-semialdehyde (pH not specified in the publication, 45°C, recombinant mutant DELTAAsp168); 2.4 mM for pyruvate (pH not specified in the publication, 45°C, recombinant mutant DELTAAsp168/Asp171); 2.6 mM for pyruvate (pH not specified in the publication, 45°C, recombinant mutant DELTAAsp168/Asp237)
kcat: 35 s-1 for pyruvate (pH not specified in the publication, 30°C, recombinant mutant DELTAAsp168); 35 s-1 for L-aspartate 4-semialdehyde (pH not specified in the publication, 30°C, recombinant mutant DELTAAsp168); 39 s-1 for pyruvate (pH not specified in the publication, 30°C, recombinant mutant DELTAAsp237); 39 s-1 for L-aspartate 4-semialdehyde (pH not specified in the publication, 30°C, recombinant mutant DELTAAsp237); 52 s-1 for pyruvate (pH not specified in the publication, 30°C, recombinant mutant DELTAAsp168/Asp171); 52 s-1 for L-aspartate 4-semialdehyde (pH not specified in the publication, 30°C, recombinant mutant DELTAAsp168/Asp171); 63 s-1 for pyruvate (pH not specified in the publication, 30°C, recombinant mutant DELTAAsp171/Arg237); 63 s-1 for L-aspartate 4-semialdehyde (pH not specified in the publication, 30°C, recombinant mutant DELTAAsp171/Arg237); 68 s-1 for pyruvate (pH not specified in the publication, 30°C, recombinant mutant DELTAAsp168/Asp237); 68 s-1 for L-aspartate 4-semialdehyde (pH not specified in the publication, 30°C, recombinant mutant DELTAAsp168/Asp237); 88 s-1 for pyruvate (pH not specified in the publication, 45°C, recombinant mutant DELTAAsp237); 88 s-1 for L-aspartate 4-semialdehyde (pH not specified in the publication, 45°C, recombinant mutant DELTAAsp237); 97 s-1 for pyruvate (pH not specified in the publication, 30°C, recombinant mutant DELTAAsp171); 97 s-1 for L-aspartate 4-semialdehyde (pH not specified in the publication, 30°C, recombinant mutant DELTAAsp171); 108 s-1 for pyruvate (pH not specified in the publication, 45°C, recombinant mutant DELTAAsp168/Asp171); 108 s-1 for L-aspartate 4-semialdehyde (pH not specified in the publication, 45°C, recombinant mutant DELTAAsp168/Asp171); 111 s-1 for pyruvate (pH not specified in the publication, 45°C, recombinant mutant DELTAAsp168); 111 s-1 for L-aspartate 4-semialdehyde (pH not specified in the publication, 45°C, recombinant mutant DELTAAsp168); 134 s-1 for pyruvate (pH not specified in the publication, 45°C, recombinant mutant DELTAAsp171/Arg237); 134 s-1 for L-aspartate 4-semialdehyde (pH not specified in the publication, 45°C, recombinant mutant DELTAAsp171/Arg237); 136 s-1 for pyruvate (pH not specified in the publication, 30°C, recombinant wild-type enzyme); 136 s-1 for L-aspartate 4-semialdehyde (pH not specified in the publication, 30°C, recombinant wild-type enzyme); 141 s-1 for pyruvate (pH not specified in the publication, 45°C, recombinant mutant DELTAAsp168/Asp237); 141 s-1 for L-aspartate 4-semialdehyde (pH not specified in the publication, 45°C, recombinant mutant DELTAAsp168/Asp237); 233 s-1 for pyruvate (pH not specified in the publication, 45°C, recombinant mutant DELTAAsp171); 233 s-1 for L-aspartate 4-semialdehyde (pH not specified in the publication, 45°C, recombinant mutant DELTAAsp171); 465 s-1 for pyruvate (pH not specified in the publication, 45°C, recombinant wild-type enzyme); 465 s-1 for L-aspartate 4-semialdehyde (pH not specified in the publication, 45°C, recombinant wild-type enzyme)
Function: pyruvate binding occurs near the large interface of DHDPS, and is likely, therefore, to stabilize this solvent-accessible face, which favors the formation of a dimer rather than a monomer. For the DELTAAsp168/Arg237 and DELTAAsp168/Asp171 DHDPS variants addition of pyruvate shifts the equilibrium from primarily monomer to favor almost exclusively dimers. On the other hand, for the DELTAAsp168 DHDPS variant, the monomer-tetramer equilibrium shifts from primarily monomer to primarily tetramer on addition of pyruvate
Variants: construction of mutants Tm-DHDPS-DELTAAsp168, DELTAAsp171, or DELTAArg237 by mutating charged residues, reduction of the number of salt bridges at one of the two tetramerization interface of the enzyme and its interactions results in variants with altered quaternary structure, e.g. monomeric, as shown by analytical ultracentrifugation, gel filtration liquid chromatography, and small angle X-ray scattering, and X-ray crystallographic studies, overview
Subunits: tetramer (4 * 34000, SDS-PAGE, role of quaternary structure in the TIM-barrel family of enzymes, overview. Unlike other DHDPS enzymes, but like many thermophilic enzymes, Tm-DHDPS has a large number of charged residues at the quaternary interface. Removal of electrostatic interactions disrupts quaternary structure)
Molecular weight: 34000 Da (4 * 34000, SDS-PAGE, role of quaternary structure in the TIM-barrel family of enzymes, overview. Unlike other DHDPS enzymes, but like many thermophilic enzymes, Tm-DHDPS has a large number of charged residues at the quaternary interface. Removal of electrostatic interactions disrupts quaternary structure); 130000 Da (gel filtration)
Temperature optimum: 30-45 °C (assay at 30°C and at 45°C)
Crystal structure: purified recombinant Tm-DHDPS-DELTAArg-237, vapor diffusion method, mixing of 150 nl protein solution, containing 11.2 mg/ml protein in 20 mM Tris-HCl, pH 8.0, with 150 nl reservoir solution, containing 40% v/v PEG 300, 100 mM phosphate-citrate, buffer, pH 4.2, and 0.02% w/v sodium azide, X-ray diffraction structure determination and analysis at 1.9-2.1 A resolution
Names used: DHDPS; the enzyme belongs to the TIM-barrel family of enzymes

Kaur, N.; Gautam, A.; Kumar, S.; Singh, A.; Singh, N.; Sharma, S.; Sharma, R.; Tewari, R.; Singh, T.P. Biochemical studies and crystal structure determination of dihydrodipicolinate synthase from Pseudomonas aeruginosa (2011), Int. J. Biol. Macromol., 48, 779-787.
Organisms: no activity in Homo sapiens, Pseudomonas aeruginosa
Protein: dapA (Q9I4W3) (gene dapA) [Pseudomonas aeruginosa]
Natural substrates and products: L-aspartate 4-semialdehyde + pyruvate -> (S)-2,3-dihydropyridine-2,6-dicarboxylate + 2 H2O [Pseudomonas aeruginosa]
Substrates and products: the active site is formed by residues Thr44, Tyr107 and Tyr133, stereochemically suitable for catalytic function [Pseudomonas aeruginosa]
Inhibitors (-): L-lysine (binds at three sites to the enzyme, binding structure, overview) [Pseudomonas aeruginosa]
KM: 0.17 mM for L-aspartate 4-semialdehyde (pH 8.0, 37°C, recombinant His-tagged enzyme) [Pseudomonas aeruginosa]; 0.9 mM for pyruvate (pH 8.0, 37°C, recombinant His-tagged enzyme) [Pseudomonas aeruginosa]
Localisation: intracellular [Pseudomonas aeruginosa]
Subunits: dimer (three-dimensional structure determination shows that DHDPS forms a homodimer which is stabilized by several hydrogen bonds and van der Waals forces at the interface, active site structure, overview. Each monomer is composed of two domains, the N-terminal domain consists of residues 1-224, and forms an 8-fold parallel alpha/beta barrel) [Pseudomonas aeruginosa]; the recombinant enzyme adopts a characteristic alpha/beta conformation which is retained up to 65°C [Pseudomonas aeruginosa]
pH optimum: 8 [Pseudomonas aeruginosa]
Temperature optimum: 37 °C [Pseudomonas aeruginosa]
Thermal stability: 65 °C (the recombinant enzyme adopts a characteristic alpha/beta conformation which is retained up to 65°C) [Pseudomonas aeruginosa]
Crystal structure: purified recombinant DHDPS, free or in complex with inhibitor (S)-lysine, 15 mg/ml protein in 50 mM Tris-HCl, pH 8.5, at 20°C using hanging drop vapour diffusion method, mixing of 0.005 ml protein solution with 0.005 ml well solution containing 30% w/v PEG-3350, 170 mM MgCl2, 70 mM Tris-HCl, pH 8.5, and 6% v/v propylene glycol. Crystals obtained without 6% propylene glycol are soaked in the reservoir containing 20 mg/ml (S)-lysine, X-ray diffraction structure determination and analysis at 2.65-2.85 A resolution [Pseudomonas aeruginosa]
Cloning: gene dapA, DNA and amino acid sequence determination and analysis, expression of His-tagged DHDPS in Escherichia coli strain BL21(DE3) [Pseudomonas aeruginosa]
Purification: recombinant His-tagged DHDPS from Escherichia coli strain BL21(DE3) by nickel affinity chromatography [Pseudomonas aeruginosa]
Application: drug development (the intracellular enzyme dihydrodipicolinate synthase a potential drug target because it is essential for the growth of bacteria while it is absent in humans) [Pseudomonas aeruginosa]
Names used: DHDPS [Pseudomonas aeruginosa]

Blickling, S.; Renner, C.; Laber, B.; Pohlenz, H.; Holak, T.; Huber, R. Reaction mechanism of Escherichia coli dihydrodipicolinate synthase investigated by X-ray crystallography and NMR spectroscopy (1997), Biochemistry, 36, 24-33.
Organisms: Escherichia coli
Protein: dapA (P0A6L2)
Substrates and products: pyruvate + L-aspartate-4-semialdehyde -> (2S,4S)-4-hydroxy-2,3,4,5-tetrahydrodipicolinate + H2O
Inhibitors (-): 2-oxopimelic acid; dipicolinic acid; L-lysine (natural feedback inhibitor); Succinate-semialdehyde (reversible inhibitor which is competitive with respect to L-aspartate-4-semialdehyde and uncompetitive with respect to pyruvate)
Ki: 0.17 mM for 2-oxopimelic acid (in 50 mM Tris-HCl (pH 8.2), at 22°C); 0.3 mM for Succinate-semialdehyde (in 50 mM Tris-HCl (pH 8.2), at 22°C)
Function: metabolism (first enzyme unique to the diaminopimelate pathway of lysine biosynthesis)
Crystal structure: complexed with pyruvate, the substrate analogs succinate alpha-semialdehyde and alpa-ketopimelic acid, the inhibitor dipicolinic acid, and the natural feedback inhibitor L-lysine, hanging drop vapor diffusion method, in the presence of beta-octyl glucoside using either potassium phosphate buffer (pH 10) or potassium citrate buffer (pH 7.0) as the precipitant
Names used: DHDPS; dihydrodipicolinate synthase; EC 4.2.1.52 (formerly)

Schnell, R.; Oehlmann, W.; Sandalova, T.; Braun, Y.; Huck, C.; Maringer, M.; Singh, M.; Schneider, G. Tetrahydrodipicolinate N-succinyltransferase and dihydrodipicolinate synthase from Pseudomonas aeruginosa: structure analysis and gene deletion (2012), PLoS ONE, 7, e31133.
Organisms: Pseudomonas aeruginosa
Protein: dapA (Q9I4W3) (gene dapA or PA1010)
Natural substrates and products: (S)-aspartate-4-semialdehyde + pyruvate -> (2S,4S)-4-hydroxy-2,3,4,5-tetrahydrodipicolinic acid + H2O
Function: malfunction (enzyme mutants with deleted dapA gene are viable and able to grow in a mouse lung infection model); metabolism (the enzyme catalyzes the first step in the diaminopimelic acid pathway of lysine biosynthesis); structure-based sequence alignments, based on the DapA crystal structure, reveal the presence of two homologues, PA0223 and PA4188, in Pseudomonas aeruginosa that can substitute for DapA in the PAO1DELTAdapA mutant. In vitro experiments using recombinant PA0223 protein do not detect any DapA activity
Variants: mutant construction by gene replacement of gene dapA (PA1010) via the sacB-based strategy
pH optimum: 8 (assay at)
Temperature optimum: 22 °C (assay at)
Crystal structure: purified recombinant His6-tagged enzyme, hanging drop vapour diffusion method, mixing of 0.002 m of 12.5 mg/ml protein solution with 0.002 ml of reservoir solution containing 18% of PEG6000, 0.2 M MgCl2, and 0.1 M TRIS-HCl, pH 7.6, X-ray diffraction structure determination and analysis at 1.6 A resolution, molecular replacement
Cloning: gene dapA, expression of N-terminally His6-tagged enzyme in Escherichia coli strain BL21(DE3)
Purification: recombinant His6-tagged enzyme from Escherichia coli strain BL21(DE3) by nickel affinity chromatography, the proteolytic cleavage by TEV protease does not remove the N-terminal His6-tag efficiently
Application: the enzyme is not an optimal target for drug development against Pseudomonas aeruginosa
Names used: DapA; PA1010

Griffin, M.D.; Billakanti, J.M.; Gerrard, J.A.; Dobson, R.C.; Pearce, F.G. Crystallization and preliminary X-ray diffraction analysis of dihydrodipicolinate synthase 2 from Arabidopsis thaliana (2011), Acta Crystallogr. Sect. F, 67, 1386-1390.
Organisms: Arabidopsis thaliana
Protein: DHDPS2 (Q9FVC8)
Natural substrates and products: (S)-aspartate-4-semialdehyde + pyruvate -> (2S,4S)-4-hydroxy-2,3,4,5-tetrahydrodipicolinic acid + H2O
Function: metabolism (the enzyme catalyzes the branch-point reaction in the biosynthetic pathway leading to meso-diaminopimelate and (S)-lysine in plants and bacteria: condensation of (S)-aspartate-4-semialdehyde and pyruvate to form (4S)-4-hydroxy-2,3,4,5-tetrahydro-(2S)-dipicolinic acid. There are four variants of the meso-diaminopimelate/(S)-lysine pathway, they all share the same enzymatic steps for the synthesis of tetrahydrodipicolinate from aspartate, which includes the reaction catalyzed by the enzyme, overview)
Localisation: chloroplast
Subunits: x * 34680, mass spectrometry
Molecular weight: 34680 Da (x * 34680, mass spectrometry)
Crystal structure: purified recombinant His-tagged enzyme, sitting drop vapour diffusion method, 0.0015 ml of 14.5 mg/ml protein in 20 mM Tris-HCl, pH 8.0 is mixed with 0.0015 ml of reservoir solution containing 20% w/v PEG 6000, 200 mM sodium chloride, 100 mM Tris-HCl, pH 8.0, including 0.02% w/v sodium azide, 20°C, method screening, 5 days to 8 weeks, X-ray diffraction structure determination and analysis at 2.5 A resolution
Cloning: orf AT2G45440, recombinant His-tagged enzyme expression in Escherichia coli strain BL21 (DE3) Star
Purification: recombinant His-tagged enzyme from Escherichia coli strain BL21 (DE3) Star by nickel affinity chromatography, cleavage of the His-tag by TEV protease
Names used: AT2G45440; DHDPS2; dihydrodipicolinate synthase

Atkinson, S.C.; Dogovski, C.; Newman, J.; Dobson, R.C.; Perugini, M.A. Cloning, expression, purification and crystallization of dihydrodipicolinate synthase from the grapevine Vitis vinifera (2011), Acta Crystallogr. Sect. F, 67, 1537-1541.
Organisms: Vitis vinifera
Natural substrates and products: (S)-aspartate-4-semialdehyde + pyruvate -> (2S,4S)-4-hydroxy-2,3,4,5-tetrahydrodipicolinic acid + H2O
Crystal structure: purifed recombinant detagged enzyme in complex with pyruvate, hanging drop vapour diffusion method, mixing of 0.002 ml of 10 mg/ml protein in 20 mM Tris, 150 mM NaCl, pH 8.0, and 20 mM pyruvate, with 0.002 ml of reservoir solution containing 0.1 M Bis-Tris propane, pH 8.2, 0.2 M sodium bromide, and 20% w/v PEG 3350, equilibration against 1 ml of reservoir solution, 20°C, method ooptimization, X-ray diffraction structure determination and analysis at 2.2 A resolution
Cloning: expression of N-terminally His6-tagged enzyme with a thrombin cleavage site in Escherichia coli strain BL21 (DE3)
Purification: recombinant N-terminally His6-tagged enzyme from Escherichia coli strain BL21 (DE3) by nickel affinity chromatography, tag cleavage by thrombin, and gel filtration
Names used: DHDPS; dihydrodipicolinate synthase

Atkinson, S.C.; Dogovski, C.; Dobson, R.C.; Perugini, M.A. Cloning, expression, purification and crystallization of dihydrodipicolinate synthase from Agrobacterium tumefaciens (2012), Acta Crystallogr. Sect. F, 68, 1040-1047.
Organisms: Agrobacterium tumefaciens, Agrobacterium tumefaciens C58 / ATCC 33970
Protein: dapA (Q8UGL3) (gene dapA) [Agrobacterium tumefaciens, Agrobacterium tumefaciens C58 / ATCC 33970]
Reaction and mechanism: pyruvate + L-aspartate-4-semialdehyde = (2S,4S)-4-hydroxy-2,3,4,5-tetrahydrodipicolinate + H2O (ping-pong mechanism, in which pyruvate binds as a Schiff base to an active-site lysine residue (Lys162 in Agrobacterium tumefaciens)) [Agrobacterium tumefaciens]
Natural substrates and products: (S)-aspartate-4-semialdehyde + pyruvate -> (2S,4S)-4-hydroxy-2,3,4,5-tetrahydrodipicolinic acid + H2O [Agrobacterium tumefaciens, Agrobacterium tumefaciens C58 / ATCC 33970]
Inhibitors (-): D-Lysine (allosteric inhibitor) [Agrobacterium tumefaciens]
Specific activity: 174 µmol/min/mg (purified recombinant His-tagged enzyme, coupled assay, pH and temperature not specified in the publication) [Agrobacterium tumefaciens]
Function: metabolism (the enzyme catalyses the first committed step in the lysine biosynthesis pathway, the condensation of pyruvate and (S)-aspartate semialdehyde to form (4S)-4-hydroxy-2,3,4,5-tetrahydro-(2S)-dipicolinic acid) [Agrobacterium tumefaciens]
Crystal structure: purified recombinant His-tagged enzyme in the unliganded form and in forms with bound substrate and with bound substrate plus allosteric inhibitor lysine, hanging drop vapour diffusion method, mixing of 0.002 ml of 10 mg/ml protein in 20 mM Tris, pH 8.0, with 0.002 ml of reservoir solution containing 0.1 M Tris, pH 8.5, and 2 M ammonium sulfate, for ligand-bound enzyme from 0.17 M lithium sulfate monohydrate, 0.085 M Tris pH 8.5, 25.5%(w/v) PEG 4000, 15%(v/v) glycerol with addition of 20 mM pyruvate or 20 mM pyruvate and 20 mM lysine, equilibration against 1 ml reservoir solution, 20°C, overnight, X-ray diffraction structure determination and analysis at 1.40-1.55 A resolution [Agrobacterium tumefaciens]
Cloning: gene dapA, sequence comparison with Escherichia coli enzyme, expression of His-tagged enzyme in Escherichia coli strain BL21 (DE3) [Agrobacterium tumefaciens]
Purification: recombinant His-tagged enzyme 8fold from Escherichia coli strain BL21 (DE3) by immobilized metal affinity chromatography and gel filtration [Agrobacterium tumefaciens]
Names used: DHDPS [Agrobacterium tumefaciens]; dihydrodipicolinate synthase [Agrobacterium tumefaciens]

Siddiqui, T.; Paxman, J.J.; Dogovski, C.; Panjikar, S.; Perugini, M.A. Cloning to crystallization of dihydrodipicolinate synthase from the intracellular pathogen Legionella pneumophila (2013), Acta Crystallogr. Sect. F, 69, 1177-1181.
Organisms: Legionella pneumophila
Natural substrates and products: (S)-aspartate-4-semialdehyde + pyruvate -> (2S,4S)-4-hydroxy-2,3,4,5-tetrahydrodipicolinic acid + H2O
Function: metabolism (the enzyme catalyses the first committed step in the lysine biosynthesis pathway, the condensation of pyruvate and (S)-aspartate semialdehyde to form (4S)-4-hydroxy-2,3,4,5-tetrahydro-(2S)-dipicolinic acid)
Crystal structure: purified recombinant enzyme, hanging drop vapour diffusion method, mixing of 0.002 ml of 11 mg/ml protein in 20 mM Tris, pH 7.5, with 0.002 ml of reservoir solution containing 0.2 M magnesium chloride, 10% w/v PEG 8000, 0.1 M Tris chloride, pH 10, at 8°C, X-ray diffraction structure determination and analysis at 1.65-1.74 A resolution, molecular replacement
Cloning: DNA and amino acid sequence determination and analysis, recombinant expression in Escherichia coli strain BL21(DE3)
Purification: recombinant enzyme from Escherichia coli strain BL21(DE3) by anion exchange and hydrophobic interaction chromatography, followed by dialysis
Names used: DHDPS; dihydrodipicolinate synthase

Geng, F.; Chen, Z.; Zheng, P.; Sun, J.; Zeng, A. Exploring the allosteric mechanism of dihydrodipicolinate synthase by reverse engineering of the allosteric inhibitor binding sites and its application for lysine production (2012), Appl. Microbiol. Biotechnol., 97, 1963-1971.
Organisms: Corynebacterium glutamicum, Corynebacterium glutamicum ATCC 13032, Escherichia coli, Escherichia coli MG1655
Protein: gene dapA [Corynebacterium glutamicum, Corynebacterium glutamicum ATCC 13032, Escherichia coli, Escherichia coli MG1655]
Natural substrates and products: (S)-aspartate-4-semialdehyde + pyruvate -> (2S,4S)-4-hydroxy-2,3,4,5-tetrahydrodipicolinic acid + H2O [Escherichia coli, Corynebacterium glutamicum, Corynebacterium glutamicum ATCC 13032, Escherichia coli MG1655]
Substrates and products: coupled assay with dihydrodipicolinate reductase [Escherichia coli, Escherichia coli MG1655]
Activators (+): L-lysine (mutagenesis of the lysine binding sites of the Corynebacterium glutamicum enzyme according to the residues in the Escherichia coli enzyme does not conver the expected feedback inhibition but an activation of the enzyme by L-lysine) [Corynebacterium glutamicum]
Inhibitors (-): (S)-lysine (feedback inhibition, feedback inhibition of the Escherichia coli enzyme by lysine is successfully alleviated after substitution of the residues around the inhibitor's binding sites with those of the Corynabacterium glutamicum enzyme) [Escherichia coli]; no feedback inhibition by L-lysine [Corynebacterium glutamicum]
KM: 0.137 mM for (S)-aspartate-4-semialdehyde (recombinant mutant H56K, pH 8.0, temperature not specified in the publication) [Escherichia coli]; 0.248 mM for (S)-aspartate-4-semialdehyde (recombinant mutant E84T, pH 8.0, temperature not specified in the publication) [Escherichia coli]; 0.3 mM for (S)-aspartate-4-semialdehyde (recombinant wild-type enzyme, pH 8.0, temperature not specified in the publication) [Escherichia coli]; 0.556 mM for pyruvate (recombinant mutant E84T, pH 8.0, temperature not specified in the publication) [Escherichia coli]; 0.64 mM for pyruvate (recombinant mutant H56K, pH 8.0, temperature not specified in the publication) [Escherichia coli]; 0.827 mM for pyruvate (recombinant wild-type enzyme, pH 8.0, temperature not specified in the publication) [Escherichia coli]
Specific activity: 14.5 µmol/min/mg (purified recombinant mutant L51K, pH 8.0, temperature not specified in the publication) [Escherichia coli]; 19.2 µmol/min/mg (purified recombinant mutant A49K, pH 8.0, temperature not specified in the publication) [Escherichia coli]; 60.5 µmol/min/mg (purified recombinant mutant L51T, pH 8.0, temperature not specified in the publication) [Escherichia coli]; 81.6 µmol/min/mg (purified recombinant mutant A49W, pH 8.0, temperature not specified in the publication) [Escherichia coli]; 454.2 µmol/min/mg (purified recombinant mutant H56K, pH 8.0, temperature not specified in the publication) [Escherichia coli]; 478.1 µmol/min/mg (purified recombinant mutant E84T, pH 8.0, temperature not specified in the publication) [Escherichia coli]; 500.8 µmol/min/mg (purified recombinant wild-type enzyme, pH 8.0, temperature not specified in the publication) [Escherichia coli]; 559.4 µmol/min/mg (purified recombinant mutant A49P, pH 8.0, temperature not specified in the publication) [Escherichia coli]
Function: metabolism (feedback regulation of the enzyme is directly correlated to L-lysine production) [Escherichia coli]; structure comparison with the enzyme from Corynebacterium glutamicum [Escherichia coli]; structure comparison with the enzyme from Escherichia coli [Corynebacterium glutamicum]
Variants: A49K (site-directed mutagenesis, the mutant shows highly reduced activity compared to the wild-type enzyme) [Escherichia coli]; A49P (site-directed mutagenesis, the mutant shows increased activity compared to the wild-type enzyme and is still sensitive to L-lysine) [Escherichia coli]; A49W (site-directed mutagenesis, the mutant shows highly reduced activity compared to the wild-type enzyme) [Escherichia coli]; E84T (site-directed mutagenesis, the mutant shows slightly reduced activity compared to the wild-type enzyme and is insensitive to L-lysine) [Escherichia coli]; H56K (site-directed mutagenesis, the mutant shows slightly reduced activity compared to the wild-type enzyme and is insensitive to L-lysine) [Escherichia coli]; K68H (site-directed mutagenesis, the mutant is not inhibited by L-lysine) [Corynebacterium glutamicum]; L51K (site-directed mutagenesis, the mutant shows highly reduced activity compared to the wild-type enzyme) [Escherichia coli]; L51T (site-directed mutagenesis, the mutant shows reduced activity compared to the wild-type enzyme and is sill sensitive to L-lysine) [Escherichia coli]; feedback inhibition of the Escherichia coli enzyme by lysine is successfully alleviated after substitution of the residues around the inhibitor's binding sites with those of the Corynabacterium glutamicum enzyme [Escherichia coli]; mutagenesis of the lysine binding sites of the Corynebacterium glutamicum enzyme according to the residues in the Escherichia coli enzyme does not conver the expected feedback inhibition but an activation of the nezyme by L-lysine [Corynebacterium glutamicum]; P61A/T63L (site-directed mutagenesis, the mutant is not inhibited by L-lysine) [Corynebacterium glutamicum]; P61A/T63L/A65H (site-directed mutagenesis, the mutant is not inhibited by L-lysine) [Corynebacterium glutamicum]; T63L (site-directed mutagenesis, the mutant is not inhibited by L-lysine) [Corynebacterium glutamicum]; T92E (site-directed mutagenesis, the mutant is not inhibited by L-lysine) [Corynebacterium glutamicum]; T96E (site-directed mutagenesis, the mutant is not inhibited by L-lysine and shows reduced activity compared to the wild-type enzyme) [Corynebacterium glutamicum]; T96E/K68H (site-directed mutagenesis, the mutant is not inhibited by L-lysine and shows reduced activity compared to the wild-type enzyme) [Corynebacterium glutamicum]; T96E/K68H/P61A/T63L (site-directed mutagenesis, the mutant is activated by L-lysine 3fold shows reduced activity compared to the wild-type enzyme) [Corynebacterium glutamicum]; T96E/K68H/P61A/T63L/A65H (site-directed mutagenesis the mutant is activated by L-lysine 5fold shows reduced activity compared to the wild-type enzyme) [Corynebacterium glutamicum]; T96E/K68H/T63L (site-directed mutagenesis, the mutant is activated by L-lysine and shows reduced activity compared to the wild-type enzyme) [Corynebacterium glutamicum]
pH optimum: 8 (assay at) [Escherichia coli, Corynebacterium glutamicum]
Cloning: gene dapA, expression of wild-type and mutant enzymes in Escherichia coli strain BL21 (DE3) [Corynebacterium glutamicum]; gene dapA, recombinant expression of lysine-insensitive mutants in Escherichia coli strain MG1655 with a yield improved by 46% compared to the wild-type enzyme [Escherichia coli]
Names used: DHDPS [Escherichia coli, Corynebacterium glutamicum]; dihydrodipicolinate synthase [Escherichia coli, Corynebacterium glutamicum]